# 3'(2'),5'-bisphosphate nucleotidase cysQ (cysQ, PA5175); also called 3'(2'),5-bisphosphonucleoside 3'(2')-phosphohydrolase, 3'-phosphoadenosine 5'-phosphate phosphatase, PAP phosphatase, DPNPase

Organism: Pseudomonas aeruginosa PAO1
Location: Cytoplasm. Cell inner membrane; Peripheral membrane protein; Cytoplasmic side (Probable)
General function: Involved in magnesium ion binding
Specific function: Converts 3'(2')-phosphoadenosine 5'-phosphate (PAP) to AMP. May also convert adenosine 3'-phosphate 5'-phosphosulfate (PAPS) to adenosine 5'-phosphosulfate (APS). Has 10000-fold lower activity towards inositol 1,4-bisphosphate (Ins(1,4)P2)

## Metabolites
Adenosine 3',5'-diphosphate; Adenosine monophosphate; Adenosine phosphosulfate; Inorganic phosphate; Phosphate; Phosphoadenosine phosphosulfate; Water

## Gene Ontology
Component: cell part; membrane
Function: binding; catalytic activity; cation binding; hydrolase activity; hydrolase activity, acting on ester bonds; inositol or phosphatidylinositol phosphatase activity; ion binding; magnesium ion binding; metal ion binding; phosphatase activity; phosphoric ester hydrolase activity